MNXR135691: 2-Acyl-sn-glycero-3-phosphoethanolamine (n-C18:1) transporter via facilitated diffusion (periplasm)

Reaction: 2-Acyl-sn-glycero-3-phosphoethanolamine octadec-11-enoyl [side 1] = 2-Acyl-sn-glycero-3-phosphoethanolamine octadec-11-enoyl [side 2]
Mass and charge balanced. Transport between compartments.

The same reaction in each source database:
- ModelSEED rxn07945 (2-Acyl-sn-glycero-3-phosphoethanolamine (n-C18:1) transporter via facilitated diffusion (periplasm); 2-Acyl-sn-glycero-3-phosphoethanolamine (n-C18:1) transporter via facilitated diffusion; 2AGPE181tipp): 2-Acyl-sn-glycero-3-phosphoethanolamine octadec-11-enoyl [outside] = 2-Acyl-sn-glycero-3-phosphoethanolamine octadec-11-enoyl [inside]
